putrescine biosynthesis IV

4 reactions in ModelSEED biochemistry, ordered through shared intermediates.

1. L-Arginine amidinohydrolase (rxn00394): H2O + L-Arginine => Ornithine + Urea. EC 3.5.3.1
2. L-ornithine carboxy-lyase (putrescine-forming) (rxn00470): Ornithine + H+ => CO2 + Putrescine. EC 4.1.1.17
3. L-arginine carboxy-lyase (agmatine-forming) (rxn00405): L-Arginine + H+ => CO2 + Agmatine. EC 4.1.1.19
4. Agmatine amidinohydrolase (rxn00858): H2O + Agmatine => Urea + Putrescine. EC 3.5.3.11

Classes: Putrescine Biosynthesis; L-arginine Degradation; Amine and Polyamine Biosynthesis; Proteinogenic Amino Acid Degradation; Amino Acid Degradation; Degradation/Utilization/Assimilation

Contains: arginine dependent acid resistance; L-arginine degradation III (arginine decarboxylase/agmatinase pathway); L-arginine degradation VII (arginase 3 pathway); putrescine biosynthesis I; putrescine biosynthesis III